A pathway in Bos taurus.

Steps of the pathway (the order is not curated; it follows the arrows of the diagram):
1. (IL1A, IL1RAP, IL1B, IL1R1) leads to TOLLIP (IL-1 stimulates the recruitment of TOLLIP to the IL-1 receptor complex where it binds with IL-1RAcP in HEK293T cells.; IL-1 stimulates the interaction of recruited TOLLIP with type I IL-1 receptor and IL-1RAcP through IRAK recruitment and activation in HEK293T cells.)
2. (IL1A, IL1RAP, IL1B, IL1R1) leads to MYD88 (IL-1 stimulates the recruitment of MYD88 to the IL-1 receptor complex, further associates with IL-1RAcP in 293T cells which results in the induction of NFKB activity.)
3. (IL1A, IL1RAP, IL1B, IL1R1) leads to PTPN11 {P} (dashed line)
4. (IL1A, IL1RAP, IL1B, IL1R1) leads to PIK3R1
5. (IL1A, IL1RAP, IL1B, IL1R1) leads to IRAK2 (IL-1 induces the recruitment of IRAK2 to receptor leading to interaction via NH2 terminal segment with cytoplasmic domain of Type I IL-1 receptor in 293 cells.)
6. (IL1A, IL1RAP, IL1B, IL1R1) leads to IRAK1 {Ub} (IL-1 stimulates the interaction of activated IRAK1 with IL1R1 in human osteosarcoma cells and in human 293 cells upon IL-1 stimulation.; IL-1 stimulates the interaction of activated IRAK1 with IL-1RAcP in a constitutive manner in 293 cells and promotes signaling.)
7. MYD88 leads to IRAK4 (IL1A,IL1R1,IL1RAP,MYD88,IRAK4 forms a complex upon stimulation with IL-1 in mouse (EL4 6.1)cells.)
8. IRAK4 leads to IRAK4
9. IRAK4 leads to IRAK1 {Ub}
10. IRAK4 leads to PELI1
11. IRAK4 leads to TRAF6 {Ub} (IL-1 stimulates the interaction of activated IRAK4 with TRAF6 in 293 cells which results in the induction of NFKB activity.)
12. IRAK1 {Ub} leads to TOLLIP (IL-1 stimulates the phosphorylation of TOLLIP by activated IRAK1 in 293-Luc cells.)
13. IRAK1 {Ub} leads to IRAK2 (IL-1 stimulated active IRAK1 phosphorylates IRAK2 in 293 cells.)
14. IRAK1 {Ub} leads to IRAK1 {Ub}
15. IRAK1 {Ub} leads to IRAKM (IRAK3)
16. IRAK1 {Ub} leads to PELI2
17. IRAK1 {Ub} leads to PELI1
18. IRAK1 {Ub} leads to TRAF6 (IL-1 stimulates the recruitment of IRAK1 to IL-1 receptor complex, followed by interaction of activated IRAK1 with TRAF6 in 293T cells, leading to NFKB activation.)
19. IRAK2 leads to IRAK2
20. IRAK2 leads to TRAF6 (IL-1 stimulates the recruitment of IRAK2 to IL-1 receptor complex, followed by interaction of activated IRAK2 with TRAF6 in 293T cells, leading to NFKB activation.)
21. TRAF6 leads to ECSIT (IL-1 stimulates the interaction of ECSIT with TRAF6 and promotes TRAF6 dependent IRAK mediated activation of NFKB in 293T cells.)
22. TRAF6 leads to SQSTM1
23. ECSIT leads to MAP3K1 {P} (IL-1 stimulates the interaction of the adapter protein ECSIT with MEKK1 in 293 cells.)
24. MAP3K1 {P} leads to MAP2K7 {P} (dashed line)
25. MAP3K1 {P} leads to MAP2K4 {P} (dashed line)
26. MAP2K7 {P} leads to MAPK8 {P} (dashed line)
27. MAP2K4 {P} leads to MAPK8 {P} (dashed line)
28. MAP2K4 {P} leads to MAPK14 {P} (dashed line)
29. MAPK14 {P} leads to MAPKAPK2 {P} (dashed line)
30. MAPK14 {P} leads to MAPK14 {P} (dashed line)
31. MAPKAPK2 {P} leads to HSPB2 {P} (dashed line)
32. MAPK14 {P} leads to ATF2 {P}
33. ATF2 {P} leads to JUN {P}
34. IRAKM (IRAK3) leads to IRAKM (IRAK3)
35. TRAF6 {Ub} leads to PRKCZ (IL-1 stimulates the interaction of N-terminal domain of activated TRAF6 with PRKCZ in 293 cells.)
36. TRAF6 {Ub} leads to TAB2 (IL-1 stimulates the ubiquitination of TAB2 by TRAF6 in 293 cells.)
37. PTPN11 {P} leads to PLCG1 {P} (dashed line)
38. PLCG1 {P} leads to Ca²⁺ (dashed line)
39. Ca²⁺ leads to MAP2K2 {P} (dashed line)
40. MYD88 leads to IRAK2
41. MYD88 leads to IRAK1 {Ub} (IL-1 stimulates the recruitment of MYD88 to IL-1 functional receptor complex and subsequent association with underphosphorylated IRAK1 in 293 cells, thereby MYD88 participates in connecting receptors with a downstream kinase IRAK1.)
42. vesicle -- Ligand
43. PIK3R2 leads to AKT1 {P} (dashed line)
44. TRAF6 leads to MAP3K3 {P} (IL-1 stimulates the interaction of MAP3K3 and TRAF6 in mouse embryonic fibroblasts(MEF) cells.; RING and zinc finger domains of TRAF6 were involved in the activation of MEKK3)
45. MAP3K3 {P} leads to MAP2K7 {P} (dashed line)
46. MAP3K3 {P} leads to MAP2K3 {P} + IKBKG (dashed line)
47. MAP3K3 {P} leads to MAP2K6 {P} (dashed line)
48. MAP2K3 {P} leads to MAPK14 {P} (dashed line)
49. MAP2K6 {P} leads to MAPK14 {P} (dashed line)
50. TRAF6 leads to TAB3 (IL-1 stimulates the ubiquitination of TAB3 by TRAF6 in 293 cells.)
51. TRAF6 leads to MAP3K7 {P} (IL-1 stimulates the polyubiquitination of TAK1 by TRAF6 in mouse embryonic fibroblasts (MEF) cells.)
52. MAP3K7 {P} leads to MAP3K3 {P} (IL-1 stimulates the formation of a complex consisting of MAP3K3,TRAF6 and MAP3K7 in mouse embryonic fibroblasts cells.)
53. MAP3K7 {P} leads to MAP3K7 {P}
54. MAP3K7 {P} leads to MAP3K14
55. MAP3K7 {P} leads to MAP2K4 {P} + MAP2K6 {P} + MAP2K3 {P} (dashed line)
56. MAP3K14 leads to CHUK {P} (IL-1 stimulates the phosphorylation of NIK by activated TAK1, followed by its association with IKK-alpha in 293 cells. Thus, TAK1 induced activation of IKK-alpha is achieved through activation of NIK.)
57. CHUK {P} leads to RELA {P} (p65 NFKB(RELA) is phosphorylated by IKK beta upon IL-1 stimulation in HeLa cells.)
58. RELA {P} leads to RELA {P} (dashed line)
59. MAP3K2 {P} leads to MAP2K4 {P} + MAP2K7 {P}
60. UBE2N leads to TRAF6 {Ub}
61. MAP2K1 {P} leads to MAPK1 {P} (dashed line)
62. IKBKB {P} leads to BIKBA (NFKBIA) {P} (IkappaB alpha (NFKBIA) undergoes phosphorylation upon IL-1 stimulation in HeLa cells.)
63. BIKBA (NFKBIA) {P} leads to NFKB1 {P}
64. NFKB1 {P} leads to NFKB1 {P} (dashed line)
65. NFKB1 {P} -> CCL2 RNA (transcription/translation) (NFKB activates MCP1 expression upon IL-1 stimulation.)
66. MAPK9 {P} leads to MAPK8 {P} (dashed line)
67. REL {P} leads to REL {P} (dashed line)
68. MAPK9 {P} leads to JUN {P}
69. IL1RAP -- IL1RAP

Also drawn, without a connecting line: MAPK3 {P}

Gene products (55): UBE2N, MAP3K2, REL, HSPB2, MAPK3, IKBKB, PRKCZ, TAB2, MAP3K14, MAP2K2, PIK3R2, TRAF6, MYD88, TOLLIP, ECSIT, SQSTM1, CHUK, NFKBIB, RELA, MAPK14, CCL2, NFKBIA, NFKB1, AKT1, PIK3R1, MAP2K3, PELI1, IKBKG, PTPN11, MAPKAPK2, MAPK1, MAP2K1, PLCG1, IL1A, TAB3, MAP2K6, UBE2V1, IL1RAP, IL1B, MAPK8, IL1R1, MAPK9, PELI2, MAP3K1, MAP2K7, MAP3K3, TAB1, MAP2K4, IRAK4, IRAK1, IRAK3, IRAK2, MAP3K7, JUN, ATF2

Small molecules: Ca²⁺ (HMDB0000464)

This is the pathway: IL-1 signaling pathway
Bos taurus pathway, WikiPathways WP3271
This pathway was inferred from Homo sapiens pathway WP195 with a 95.0% conversion rate.
Classified as: Interleukin mediated signaling pathway; interleukin-1 signaling pathway; signaling pathway in the adaptive immune response

The IL-1 family of cytokines currently consists of 11 members which are encoded by distinct genes and includes IL-1α, IL-1β, and the IL-1 Receptor antagonist (IL-1RA). The major role of IL-1 type cytokines is to control pro-inflammatory reactions in response to tissue injury - either due to pathogen-associated molecular patterns (PAMPs) or Danger associated molecular patterns (DAMPs). Interleukin-1 (IL-1), which includes IL-1α and IL-1β, plays a crucial role in many auto inflammatory diseases. IL- 1α and IL-1β are produced predominantly by macrophages and monocytes, and to a lesser extent by other cell types such as epithelial cells endothelial cells and fibroblasts. IL-1 alpha, is a membrane anchored protein which signals through autocrine or juxtracrine mechanisms where as the soluble IL-1β acts in a paracrine or systemic manner. Significant progress has been achieved in the study of the signaling events mediated by IL-1 and the processes they control. Involvement of IL-1α or IL-1β in host responses to infections caused by intracellular microorganisms such as Mycobacterium tuberculosis as well as in autoinflammatory diseases makes its signaling components important candidates for drug targetting for these diseases. The two forms of IL-1 (IL-1α and IL-1β) bind to the same cellular receptor, the Type I IL- 1 receptor (IL-1RI) to induce signaling. Upon receptor engagement, IL-1R1 forms a heterodimer with IL-1 receptor accessory protein (IL-1RAcP), which functions as a co receptor. IL-1RAcP cannot bind directly to IL-1 but is essential for IL-1-mediated signaling. Binding of IL-1 to this receptor complex leads to the activation of the transcription factor NF-κB through different signaling mechanisms. Two IL-1 receptor-associated kinases, IRAK-1 and IRAK-2 have been implicated in the activation of NF-κB. IRAK 1 and 2 functions as adapter proteins and protein kinases to transmit downstream signals. It recruits TRAF6 to the IL-1 receptor complex via an interaction with IL-1RAcP. Oligomerization of TRAF6 and subsequent formation of TAK1 and MEKK3 signaling complexes relays the signal via NF-κB-inducing kinase (NIK) to two I-kappaB kinases (IKK-1 and -2), leading to NF-kappaB activation. Activation of other mitogen activated protein kinases, including JNKs and p38 MAPK through various MAP2Ks also play important roles in mediating IL-1 responses by activating transcription through the AP-1 transcription factor. The above mentioned signaling events co-operatively induce the expression of IL-1 target genes such as CCL2, IL-8 and IL-6. The interactions and intersections between canonical and non-canonical Interleukin-1 signaling systems are depicted in the pathway map. Regulation of IL-1 signaling can be brought about by various mechanisms. The IL-1 family member IL-1RA can bind to the IL1-R1 receptor with similar affinity as IL-1α and β, but is incapable of activating the signaling response. The type II IL-1 receptor can bind to IL-1 alpha and beta but lacks signaling capacity. The naturally occurring 'shed' domains of the extracellular IL-1 receptor chains (IL-1RI, IL-1RII and IL- 1RAcP) also act as inhibitors of IL-1 signaling. In the cell, IL-1R binds to toll- interacting protein (TOLLIP), which results in the inhibition of IRAK1 and by promoting efficient degradation of IL-1R by targeting the internalized receptor to endosomes. Other mechanisms such as p38MAPK mediated phosphorylation of TAB1 which results in the inactivation of TAK1, and expression of genes including MAPK phosphatase 1 (MKP-1) and Inhibitor of kappa B alpha (NFKBIA) that inhibit IL-1 signaling components also serve as negative regulators of IL-1 signaling.

Please access this pathway at NetSlim database.

If you use this pathway, please cite the following paper:
Kandasamy, K., Mohan, S. S., Raju, R., Keerthikumar, S., Kumar, G. S. S., Venugopal, A. K., Telikicherla, D., Navarro, J. D., Mathivanan, S., Pecquet, C., Gollapudi, S. K., Tattikota, S. G., Mohan, S., Padhukasahasram, H., Subbannayya, Y., Goel, R., Jacob, H. K. C., Zhong, J., Sekhar, R., Nanjappa, V., Balakrishnan, L., Subbaiah, R., Ramachandra, Y. L., Rahiman, B. A., Prasad, T. S. K., Lin, J., Houtman, J. C. D., Desiderio, S., Renauld, J., Constantinescu, S. N., Ohara, O., Hirano, T., Kubo, M., Singh, S., Khatri, P., Draghici, S., Bader, G. D., Sander, C., Leonard, W. J. and Pandey, A. (2010). NetPath: A public resource of curated signal transduction pathways. Genome Biology. 11:R3.

Diagram labels: IL-1 Signaling Pathway; LEGEND; Label; mRNA; Protein; Enzyme complex; Protein-protein interaction; Protein - protein dissociation; Leads to through unknown mechanism; Positive regulation of gene expression; Negative regulation of gene expression; Auto catalysis; Acetylation; Deacetylation; Phosphorylation; Dephosphorylation; Sumoylation; Desumoylation; Ubiquitination; Deubiquitination; Methylation; Demethylation; Palmitoylation; Proteolytic cleavage; Inhibition; Transport; Induced catalysis; Translocation; Plasma membrane; Cytoplasm; Extracellular; Endosome; Endoplasmic reticulum; Golgi apparatus; Mitochondrion; Nucleus
References:
- Kandasamy K et al. (2010) NetPath: a public resource of curated signal transduction pathways. Genome Biol. PMID 20067622